Pathway figure: MEHTCMPs on the NLRP3 signaling pathway
Paper: Progress on the Anti-Inflammatory Activity and Structure–Efficacy Relationship of Polysaccharides from Medical and Edible Homologous Traditional Chinese Medicines. Yuanyuan Zhang, et al. Molecules. 2024 Aug;29(16). PMC11356930, F4
Possible Homo sapiens genes, matched automatically to the figure's text: TLR4, MYD88, NEK7, NLRP3

Caption: Effects of MEHTCMPs on the NLRP3 signaling pathway. ⊥ stands for inhibition, → stands for promotion. The NLRP3 inflammatory vesicle is activated in 2 steps. First, PAMP- or DAMP-mediated activation of TLR4 or TNFR induces NF-kB signaling, leading to elevated expression of NLRP3, pro-IL-1β, and pro-IL-18 (step 1) Next, a large number of signals such as PAMP/DAMPs indirectly activate NLRP3, leading to complex assembly and caspase-1 activation (step 2). Activated caspase-1 induces secretion of the pro-inflammatory cytokines IL-1β and IL-18, leading to inflammation. By Figdraw2.0
